OxyR_Sufmulti_NoROS (GINsim logical model, repository Grindelwarudo/Scripts)


Species
- Fe_ext: levels 0-2; fixed
- O2: levels 0-2; fixed
- Fe_free: levels 0-2. Intracellular iron levels.  Fe_ext --> Fe_free Iron import by the bacteria.  O2 --| Fe_free Oxygen lowers iron solubility, thus its availability.  Fur --| Fe_free (Threshold = 2) Fur represses iron import genes when iron is sufficient for the cell. PMID: 7026976  RyhB --> Fe_free  RyhB inhibits translation of iron using genes, thus releasing iron in the cell.  PMID: 17078818  OxyR --| Fe_free Dps sequestrates free iron in order to limit Fenton reaction. PMID: 23712352  ROS --> Fe_free Oxidation of iron bound proteins releases iron in the cell. PMID: 23712352               Fur et Dps contribuen
- Fur: levels 0-2. Fe_free --| Fur (Thresholds 1 & 2)  Iron activates Fur repression activity by binding to Fur (Holo-Fur). [Post-Translationnal] PMID: 7026976  OxyR --> Fur OxyR activates Fur transcription in order to make it play as an iron scavenger during oxidative stress. [TF] PMID: 17462026  ROS --| Fur ROS disrupts Holo-Fur repression activity by oxidizing iron. [Post-Translationnal] PMID: 17462026   (Fur diminuera si ROS est présent et qu'oxyR est absent, et/ou si fer est abondant.  L'activation de fur par OxyR permet à Fur d'agir comme un iron scavenger et maintient Fur au niveau 2. (le même mécanisme s
- RyhB: levels 0-2. Fur --| RyhB (Thresholds 1 & 2) Fur represses RyhB transcription. PMID : 11917098   Multivalued, since RyhB inhibits IscSUA at the first threshold, then ErpA. [Data from Pierre, not published]   (Type de régulation suggérée: Threshold-linear response https://www.ncbi.nlm.nih.gov/pubmed/17713988)
- ROS: levels 0-1. ROS = H2O2 + HO.   O2 --> ROS (Threshold = 2) O2 = 2 : H2O2 stress. [Simplification on the model] PMID: 23712352  Fe_Free --> ROS (Threshold = 2) Iron excess lead to ROS production through Fenton reaction. PMID: 23712352  Cat --| ROS H2O2 can be scavenged by Catalases (Cat). PMID: 23712352   (No autoregulation because of the circuit Fe-ROS.)                  _______________________________________________________________________  ROS sera actif lors d'un stress oxydant (O2 = 2) ou en aérobie dans le cas d'un double mutant Sod- / Cat- , et que le fer est abondant (Fenton reaction).  http://www.
- OxyR: levels 0-1. OxyR/Dps.  ROS --> OxyR H2O2 activates OxyR TF activity. PMID: 23712352
- Hpx: levels 0-1. (Simplification for KatG)  OxyR --> Cat OxyR activates transcription of Cat. PMID: 23712352
- Suf: levels 0-2. Fur --| Suf [TF] Fur represses Suf transcription. PMID: 10322040, 18849427  IscR --> Suf [TF] Apo-IscR activates Suf transription, in competition with Fur. PMID: 16824106, 18849427  OxyR --> Suf [TF] OxyR activates Suf transcription, independently of IscR. PMID : 15009899, 16824106  (Rôle de Suf dans le modèle: Maturation d'IscR dans le cas d'un mutant Fur/IscSUA (simulable via Fur KO ou Fur KO/IscSUA KO) -> Mettert, 2014)  (Seuil d'inhibition de Fur sur Suf à 2 : Arbitraire, du à la linéarité du niveau d'expression de Suf en fonction du DIP)
- IscR_A: levels 0-1
- IscR_H: levels 0-1. O2 --| IscR  IscR is more in its holo form in the absence of oxygen than with oxygen. PMID: 23075318  IscSUA --> IscR [Post-translationnal] IscSUA delivers Fe-S cluster to IscR. PMID: 23320508  Suf --> IscR [Post-translationnal] Suf can deliver under certain conditions Fe-S cluster to IscR.  PMID: 23075318  ROS --| IscR [Post-translationnal] ROS inactivate Fe-S bound IscR by oxidizing the Fe-S. PMID: 23712352  IscR --| IscR [TF] IscR represses the iscRSUA operon when bound to its Fe-S cluster. PMID: 11742080  Fe_free --> IscR (Threshold = 2) Fe is needed in Fe-S biogenesis.  PMID: 11432781  __
- IscSUA: levels 0-1. IscR --| IscSUA IscR represses IscRSUA transcription in its holo form. [TF] PMID: 11742080  RyhB --| IscSUA RyhB inhibits translation of IscSUA, but not IscR. [RNA] (Threshold: 1-> Suggested by Pierres Data) PMID: 19407815  ROS --| IscSUA ROS can inactivate the Fe-S of IscSUA. [Post-translationnal] PMID: 23712352
- ErpA: levels 0-1
- NfuA: levels 0-1

Logical rules
- Fe_free: level 2 if ((Fe_ext:2 or (Fe_ext:1 and not O2)) and (not (Fur or OxyR) or (RyhB and (Fur or OxyR)))) or (Fe_ext:1 and O2 and (RyhB or (ROS and not (Fur or OxyR)))); level 1 if (not Fe_ext and (ROS or RyhB)) or ((Fe_ext:2 or (Fe_ext:1 and not O2)) and (Fur or OxyR) and not RyhB) or (Fe_ext:1 and O2 and not RyhB and not (ROS and not (Fur or OxyR))); level 0 if not Fe_ext and not (RyhB or ROS); otherwise 0
   inputs: O2 (inhibits), Fur (inhibits), OxyR (inhibits), Fe_ext (regulates), RyhB (activates), ROS (activates)
- Fur: level 2 if Fe_free:2 and (not ROS or OxyR); level 1 if Fe_free:1 or (Fe_free:2 and ROS and not OxyR); level 0 if not Fe_free; otherwise 0
   inputs: OxyR (activates), Fe_free (regulates), ROS (inhibits)
- RyhB: level 2 if not Fur; level 1 if Fur:1; level 0 if Fur:2; otherwise 0
   inputs: Fur (regulates)
- ROS: level 1 if not Hpx and O2:2; otherwise 0
   inputs: O2 (activates), Hpx (inhibits)
- OxyR: level 1 if ROS; otherwise 0
   inputs: ROS (activates)
- Hpx: level 1 if OxyR; otherwise 0
   inputs: OxyR (activates)
- Suf: level 2 if not Fur and IscR_A and OxyR; level 1 if not Fur and (IscR_A or OxyR) and not (IscR_A and OxyR); level 0 if Fur or (not Fur and not (OxyR or IscR_A)); otherwise 0
   inputs: Fur (inhibits), IscR_A (activates), OxyR (activates)
- IscR_A: level 1 if not IscR_H; otherwise 0
   inputs: IscR_H (inhibits)
- IscR_H: level 1 if IscR_A and IscSUA and not ROS; otherwise 0
   inputs: IscR_A (activates), IscSUA (activates), ROS (inhibits)
- IscSUA: level 1 if not IscR_H and not RyhB and Fe_free:2 and not ROS; otherwise 0
   inputs: IscR_H (inhibits), RyhB (inhibits), Fe_free (activates), ROS (inhibits)
- ErpA: level 1 if not IscR_H and not RyhB; otherwise 0
   inputs: IscR_H (inhibits), RyhB (inhibits)
- NfuA: level 1 if not IscR_H; otherwise 0
   inputs: IscR_H (inhibits)